# D-tagatose 3-epimerase
KEGG reaction R10818

Equation:
D-Tagatose <=> D-Sorbose

Compounds:
* D-Sorbose (C00764, C6H12O6)
* D-Tagatose (C00795, C6H12O6)

Substrate-product pairs:
* D-Sorbose / D-Tagatose (RC03111)

Enzymes:
* D-tagatose 3-epimerase (EC 5.1.3.31)

Orthologs:
* D-psicose/D-tagatose/L-ribulose 3-epimerase (dpe, lre, K18910)

Cross-references:
* RHEA: 43051
